unm_tw29b (ZFIN:ZDB-GENE-070117-145)
GO-CAM causal activity model. Organism: Danio rerio.

Annotated activities:
- ZDB-GENE-070117-145 acts causally upstream of or within heart looping [mutant phenotype: PMID 9334285]
- ZDB-GENE-070117-145 acts causally upstream of or within determination of left/right symmetry [mutant phenotype: PMID 9334285]
- ZDB-GENE-070117-145 acts causally upstream of or within embryonic heart tube morphogenesis [mutant phenotype: PMID 9334285]
- ZDB-GENE-070117-145 acts causally upstream of or within heart jogging [mutant phenotype: PMID 9334285]